Relations between molecules in a Homo sapiens pathway from PathBank.
These relations were computed from reaction records, so a cited paper may support only one of the underlying steps.

- ATP is used to produce adenosine 5'-monophosphate, diphosphate(4-).

Genes (0): 
Small molecules (3): ATP; adenosine 5'-monophosphate; diphosphate(4-)

Pathway: Delavirdine Action Pathway